pyrazolylalanine synthase
EC 4.2.1.50
Class: Lyases > Carbon-oxygen lyases > Hydro-lyases
Systematic name: L-serine hydro-lyase [adding pyrazole; 3-(pyrazol-1-yl)-L-alanine-forming]
Also called: beta-pyrazolylalaninase; beta-(1-pyrazolyl)alanine synthase; L-serine hydro-lyase (adding pyrazole)

Reaction
L-serine + pyrazole = 3-(pyrazol-1-yl)-L-alanine + H2O

Reactions in KEGG
L-Serine + Pyrazole <=> 3-(Pyrazol-1-yl)-L-alanine + H2O (R02378)

Substrates
L-serine; pyrazole

Products
3-(pyrazol-1-yl)-L-alanine; H2O

Comment
A pyridoxal-phosphate protein.

History
EC 4.2.1.50 created 1972

References
Dunnill PM and Fowden L. The biosynthesis of beta-pyrazol-1-ylalanine. J Exp Bot 14:237-248 (1963)
